One subsystem of OptFlux repository model iJK849, a genome-scale metabolic model of an organism that the file does not name: 1 reaction.

reaction | equation | compartment | EC | gene rule | PMID
arginase | arg + H2O -> orn + Urea CH4N2O | cytosol | - | - | -

Subsystem: urea cycle, arginine